MNXR125103: transport of fe+2 [extraorganism-cytosol](passive)

Reaction: Fe (MNXM726710) [side 1] = Fe (MNXM726710) [side 2]
Mass and charge balanced. Transport between compartments.
Compounds:
- Fe (MNXM726710; chebi:18248), Fe, charge 0, SMILES [Fe]

The same reaction in each source database:
- ModelSEED rxn12420 (transport of fe+2 [extraorganism-cytosol](passive); transport of fe+2 (passive)): Fe [outside] = Fe [inside]
